1,6-anhydro-N-acetylmuramate degradation in Klebsiella aerogenes (Enterobacter aerogenes)

Class: Amino-sugar metabolism

Member: N-acetylmuramic acid 6-phosphate etherase, gene murQ, UniProt Q8GC81, EC 4.2.1.126
  N-acetyl-D-muramate 6-phosphate + H2O = N-acetyl-D-glucosamine 6-phosphate + (R)-lactate [RHEA:26410]
  Function: Specifically catalyzes the cleavage of the D-lactyl ether substituent of MurNAc 6-phosphate, producing GlcNAc 6-phosphate and D-lactate. Together with AnmK, is also required for the utilization of anhydro-N-acetylmuramic acid (anhMurNAc) either imported from the medium or derived from its own cell wall murein, and thus plays a role in cell wall recycling.
  Evidence for the pathway: by sequence model
